ahr1b (ZFIN:ZDB-GENE-050922-1)
GO-CAM causal activity model. Organism: Danio rerio.

Annotated activities:
- ahr1b has DNA-binding transcription factor activity, RNA polymerase II-specific [PMID 16042621]
- ahr1b has ligand-modulated transcription factor activity [PMID 23286227]